Curated lipid reactions of one Homo sapiens enzyme (SwissLipids):

1. 1,2-diacyl-sn-glycero-3-phospho-1D-myo-inositol-4,5-bisphosphate + ATP => 1,2-diacyl-sn-glycero-3-phospho-1D-myo-inositol-3,4,5-trisphosphate + H+ + ADP (RHEA:21293)
2. 1 1-octadecanoyl-2-(5Z,8Z,11Z,14Z-eicosatetraenoyl)-sn-glycero-3-phospho-1D-myo-inositol-4,5-bisphosphate + 1 ATP => 1 ADP + 1 H+ + 1 1-octadecanoyl-2-(5Z,8Z,11Z,14Z-eicosatetraenoyl)-sn-glycero-3-phospho-1D-myo-inositol-3,4,5-trisphosphate (RHEA:43397)

The entry described above is PIK3CB-PIK3R1 (Phosphatidylinositol 3-kinase regulatory subunit alpha, P27986, P42338), Homo sapiens.